SUMO1: pathway-derived functional interactions
Reactome functional interaction network. Organism: Homo sapiens.

SUMO1 acts on [activation, catalysis, same complex, shared input] HDAC1.
SUMO1 acts on [activation, same complex, shared input] HDAC4, MDM2.
SUMO1 acts on [activation, shared input] RAN, XPO1.
SUMO1 acts on [activation] DKFZP586L2318, UBE2E2, UBE2G1, UBE2L6.
SUMO1 acts on [catalysis, same complex, same reaction, shared input] RANGAP1.
SUMO1 acts on [catalysis, same complex, shared input] XPC.
SUMO1 acts on [catalysis, shared input] CBX5, CREBBP, DAXX, DDX17, DDX5, DNMT1, DNMT3B, EP300, FOXL2, HDAC2, HIPK2, ING2, MITF, MRTFA, NCOA1, NCOA2, NCOR2, NFKB2, NFKBIA, NOP58, NPM1, NR3C1, PCNA, PPARGC1A, RAD52, RXRA, TDG, TFAP2A, TFAP2B, TFAP2C, TOP1, TOP2A, TOP2B.
SUMO1 acts on and is acted on by [catalysis, same complex, same reaction, shared input] UBE2I.
SUMO1 acts on and is acted on by [catalysis, shared input] H4C1, MDC1, PIAS4, TOPORS.
SUMO1 is acted on by [activation, catalysis, same complex, shared input] PIAS1.
SUMO1 is acted on by [activation, catalysis] PIAS2.
SUMO1 is acted on by [activation, same complex, shared input] UBE2D1.
SUMO1 is acted on by [activation] RWDD3, UBE3A.
SUMO1 is acted on by [catalysis, same complex, same reaction, shared input] NUP153, NUP210, RANBP2.
SUMO1 is acted on by [catalysis, same complex, shared input] SAE1, UBA2.
SUMO1 is acted on by [catalysis, shared input] ATM, BMI1, CBX2, CBX4, CBX8, H2AX, H3-4, HERC2, KAT5, KDM4A, KDM4B, MRE11, NBN, NSD2, PCGF2, PHC1, PHC2, PHC3, PML, RAD50, RING1, RNF2, RNF8, SCMH1, TRIM28.
SUMO1 is acted on by [catalysis] AAAS, CDKN2A, EID3, HDAC7, NDC1, NSMCE1, NSMCE2, NSMCE3, NSMCE4A, NUP107, NUP133, NUP155, NUP160, NUP188, NUP205, NUP214, NUP35, NUP37, NUP42, NUP43, NUP50, NUP54, NUP58, NUP62, NUP85, NUP88, NUP93, NUP98, PIAS3, POM121, POM121C, RAE1, RNF111, SEC13, SEH1L, SENP1, SENP2, SENP5, SMC5, SMC6, TPR, TRIM27, UHRF2, ZBED1.
SUMO1 is functionally linked, without direction, to [same complex, same reaction, shared input] PP7052.
SUMO1 is functionally linked, without direction, to [same complex, shared input] CTBP1, DKFZP686E07254, MGC16025, PARP1, RPS27A, STAT1, SUMO2, SUMO3, UBA52, UBB, UBC, ZEB1.
SUMO1 is functionally linked, without direction, to [same complex] CETN2, CHD1L, CUL4A, CUL4B, DDB1, DDB2, ERCC2, ERCC3, GTF2H1, GTF2H2, GTF2H3, GTF2H4, GTF2H5, RAD23B, RBX1, XPA.
SUMO1 is functionally linked, without direction, to [shared input] AR, AURKA, BRCA1, CASP8AP2, CHD3, DNMT3A, EIF2AK2, ESR1, HIC1, HNRNPC, IKBKE, IKBKG, MBD1, NR1H4, NR2C1, NR3C2, NR5A1, NR5A2, NRIP1, PARK7, PGR, PPARA, PPARG, RAD21, RNF168, RORA, SAFB, SATB1, SIN3A, SMC1A, SMC3, SP100, SP3, STAG1, STAG2, SUZ12, THRA, THRB, TP53BP1, UBE2N, UBE2V2, VHL, WRN, XRCC4, ZNF131, ZNF350.
SUMO1 is inhibited by (-) [inhibition] PRAM1.